# microtubule-associated protein TORTIFOLIA1 and related proteins
KEGG ortholog K28093
Symbol: TOR1

## Genes in model organisms
- Arabidopsis thaliana (thale cress): AT1G27210, AT1G50890, AT1G59850, AT2G07170, TOR1, AT5G62580
- Oryza sativa japonica (Japanese rice): 4340634, 4343400, 4347846, 9270619
